# YRB30

Organism: Saccharomyces cerevisiae S288C
Source: Gene Ontology annotations (SGD)

Targets (1):
- GSP1 (S000004284), Ran GTPase GSP1: target of GTPase regulator activity, direct assay, PMID 12578832

Regulator gene: S000003132, Yrb30p
